Pathway figure: Nanotechnology and bio-functionalisation for peripheral nerve regeneration
Paper: Nanotechnology and bio-functionalisation for peripheral nerve regeneration. Tina Sedaghati, et al. Neural Regen Res. 2015 Aug;10(8):1191-1194. PMC4590217, Figure 1
Candidate Homo sapiens genes, from OCR of the figure and alias matching: ACTG2, ACTA1, ACTG1, ASS1, ACTA2, ACTC1, ACTB

Caption: Schematic diagram of cell attachment and spreading on un-coated (A) and Arginine-Glycine-Aspartic acid (RGD)-coated (B) surfaces (adapted from Sedaghati et al., 2014).The interaction between cellular integrin receptor and RGD sequence on the surface of a biomaterial is important in controlling the intracellular signalling pathway.
